1,3-ditolylguanidine
Sus scrofa, Comparative Toxicogenomics Database, MeSH C050232

Interactions in context:
- 1,3-ditolylguanidine inhibits the reaction [Cocaine results in increased expression of EDN1 protein] (PMID 9714087)
